Pathway: siroheme biosynthesis
Organism: Xylella fastidiosa (strain M23)

Class: Porphyrin-containing compound metabolism

Sub-pathway: precorrin-2 from uroporphyrinogen III
Step 1 of 1: Siroheme synthase, gene cysG (XfasM23_1941), UniProt B2I985, EC 2.1.1.107, 1.3.1.76, 4.99.1.4
  uroporphyrinogen III + 2 S-adenosyl-L-methionine = precorrin-2 + 2 S-adenosyl-L-homocysteine + H(+) [RHEA:32459]
  precorrin-2 + NAD(+) = sirohydrochlorin + NADH + 2 H(+) [RHEA:15613]
  siroheme + 2 H(+) = sirohydrochlorin + Fe(2+) [RHEA:24360]
  Evidence for the pathway: by sequence model

Sub-pathway: sirohydrochlorin from precorrin-2
Step 1 of 1: Siroheme synthase, gene cysG (XfasM23_1941), UniProt B2I985, EC 2.1.1.107, 1.3.1.76, 4.99.1.4
  uroporphyrinogen III + 2 S-adenosyl-L-methionine = precorrin-2 + 2 S-adenosyl-L-homocysteine + H(+) [RHEA:32459]
  precorrin-2 + NAD(+) = sirohydrochlorin + NADH + 2 H(+) [RHEA:15613]
  siroheme + 2 H(+) = sirohydrochlorin + Fe(2+) [RHEA:24360]
  Function: Multifunctional enzyme that catalyzes the SAM-dependent methylations of uroporphyrinogen III at position C-2 and C-7 to form precorrin-2 via precorrin-1. Then it catalyzes the NAD-dependent ring dehydrogenation of precorrin-2 to yield sirohydrochlorin. Finally, it catalyzes the ferrochelation of sirohydrochlorin to yield siroheme.
  Evidence for the pathway: by sequence model

Sub-pathway: siroheme from sirohydrochlorin
Step 1 of 1: Siroheme synthase, gene cysG (XfasM23_1941), UniProt B2I985, EC 2.1.1.107, 1.3.1.76, 4.99.1.4
  uroporphyrinogen III + 2 S-adenosyl-L-methionine = precorrin-2 + 2 S-adenosyl-L-homocysteine + H(+) [RHEA:32459]
  precorrin-2 + NAD(+) = sirohydrochlorin + NADH + 2 H(+) [RHEA:15613]
  siroheme + 2 H(+) = sirohydrochlorin + Fe(2+) [RHEA:24360]
  Evidence for the pathway: by sequence model
